MNXR167964: reaction in the MetaNetX namespace

Reaction: 1-octadecanoyl-sn-glycero-3-phospho-(1D-myo-inositol) (MNXM1106088) + (5Z,8Z,11Z,14Z)-eicosatetraenoate (MNXM1107770) + H(+) (MNXM1) = 1-octadecanoyl-2-(5Z,8Z,11Z,14Z-eicosatetraenoyl)-sn-glycero-3-phospho-(1D-myo-inositol) (MNXM680603) + H2O (WATER)
Mass and charge balanced.
Compounds:
- 1-octadecanoyl-sn-glycero-3-phospho-(1D-myo-inositol) (MNXM1106088; chebi:74243), C27H52O12P, charge -1, SMILES CCCCCCCCCCCCCCCCCC(=O)OC[C@@H](O)COP(=O)([O-])O[C@@H]1[C@H](O)[C@H](O)[C@@H](O)[C@H](O)[C@H]1O
- (5Z,8Z,11Z,14Z)-eicosatetraenoate (MNXM1107770; chebi:32395), C20H31O2, charge -1, SMILES CCCCC/C=C\C/C=C\C/C=C\C/C=C\CCCC(=O)[O-]
- H(+) (MNXM1; mnx:PROTON), H, charge 1, SMILES [H+]
- 1-octadecanoyl-2-(5Z,8Z,11Z,14Z-eicosatetraenoyl)-sn-glycero-3-phospho-(1D-myo-inositol) (MNXM680603; chebi:133606), C47H82O13P, charge -1, SMILES CCCCC/C=C\C/C=C\C/C=C\C/C=C\CCCC(=O)O[C@H](COC(=O)CCCCCCCCCCCCCCCCC)COP(=O)([O-])O[C@@H]1[C@H](O)[C@H](O)[C@@H](O)[C@H](O)[C@H]1O
- H2O (WATER; mnx:WATER), H2O, charge 0, SMILES [H]O[H]

The same reaction in each source database:
- Rhea 41215: 1-octadecanoyl-2-(5Z,8Z,11Z,14Z-eicosatetraenoyl)-sn-glycero-3-phospho-(1D-myo-inositol) + H2O = 1-octadecanoyl-sn-glycero-3-phospho-(1D-myo-inositol) + (5Z,8Z,11Z,14Z)-eicosatetraenoate + H(+)
